Guanine nucleotide-binding protein G(s) subunit alpha isoforms XLas (gene GNAS, UniProt Q5JWF2, HMDBP10759, locus 20q13.3); also called Adenylate cyclase-stimulating G alpha protein, Extra large alphas protein, XLalphas

Organism: Homo sapiens
EC: 3.6.5.-
Location: Cell membrane; Peripheral membrane protein
General function: Involved in signal transducer activity
Specific function: Guanine nucleotide-binding proteins (G proteins) are involved as modulators or transducers in various transmembrane signaling systems. The G(s) protein is involved in hormonal regulation of adenylate cyclase:it activates the cyclase in response to beta-adrenergic stimuli. XLas isoforms interact with the same set of receptors as Gnas isoforms
Domains: G-alpha (PF00503)

Associated metabolites
Guanosine triphosphate; Guanosine diphosphate; Guanosine monophosphate

Pathways
Lysophosphatidic Acid LPA3 Signalling (SMP63755); Lysophosphatidic Acid LPA4 Signalling (SMP63756); Lysophosphatidic Acid LPA5 Signalling (SMP63757); Lysophosphatidic Acid LPA6 Signalling (SMP63759)

Gene Ontology
Function: gtp binding; guanyl ribonucleotide binding; guanyl nucleotide binding; nucleotide binding; signal transducer activity; molecular transducer activity; purine nucleotide binding; binding
Process: regulation of cellular process; regulation of biological process; biological regulation; signal transduction; g-protein coupled receptor protein signaling pathway; cell surface receptor linked signaling pathway; signaling pathway; signaling

References
PMID 11780052, PMID 11067869, PMID 11294659, PMID 11029463, PMID 12858292, PMID 12727968, PMID 14561710, PMID 15800843, PMID 15592469, PMID 12719376, PMID 15148396, PMID 10749992, PMID 9707596, PMID 16110341, PMID 11583302